A glycan

Properties
  Mass: 1392.3
  Composition: (GlcNAc)3 (LFuc)1 (Man)3 (Xyl)1

The glycan described above: (GlcNAc)3 (LFuc)1 (Man)3 (Xyl)1
KEGG glycan G05762

Cross-references
  CCSD
  GlyTouCan: G92500KM
  JCGGDB: JCGG-STR011903
